A drug group

[Class]
- Blood modifier agent
- DG01950  Antithrombotic agent
- DG01709  Heparin anticoagulant

This drug group is Heparin.
KEGG drug group DG00150

[Members]
- D07510  Adomiparin (USAN); Semuloparin (USAN); Heparin (BAN)
- D02112  Heparin sodium (JP19/USP/INN); Parnaparin sodium (INN)  <JP/US>
- D04427  Heparin calcium (JP19); Nadroparin calcium (INN)  <JP>
- D03674  Enoxaparin sodium (JAN/USP/INN)  <JP/US>
- D04977  Parnaparin sodium (JP19)  <JP>
- D02980  Adomiparin sodium (USAN); Ardeparin sodium (USAN/INN); Semuloparin sodium (USAN/INN)
- D03337  Reviparin sodium (JAN)
- D03353  Dalteparin sodium (JAN/USP/INN)  <JP/US>
- D03673  Deligoparin sodium (USAN/INN)
- D06398  Tinzaparin sodium (USAN)

[Comment]
- ATC code: B01AB01 C05BA03 S01XA14
